# Flunitrazepam (JP19/USAN/INN)
KEGG drug D01230
Also called: Rohypnol (TN)

Properties:
  Formula: C16H12FN3O3
  Exact mass: 313.0863
  Mol weight: 313.28

Efficacy:
  Anesthetic (intravenous), Sedative-hypnotic

Pathways of the targets:
  Neuroactive ligand-receptor interaction (hsa04080)
  GABAergic synapse (hsa04727)

Class:
  Neuropsychiatric agent
  DG01835  Benzodiazepine sedative-hypnotics
  DG03202  Hypnotic
  DG01567  GABA-A receptor agonist

Classification:
  Anatomical Therapeutic Chemical (ATC) classification > N NERVOUS SYSTEM > N05 PSYCHOLEPTICS > N05C HYPNOTICS AND SEDATIVES > N05CD Benzodiazepine derivatives > N05CD03 Flunitrazepam
  Therapeutic category of drugs in Japan > 1  Agents affecting nervous system and sensory organs > 11  Agents affecting central nervous system > 112  Hypnotics and sedatives, anxiolytics > 1124  Benzodiazepins
  Drug groups > Neuropsychiatric agent > DG01835  Benzodiazepine sedative-hypnotics
  Drug groups > Neuropsychiatric agent > DG03202  Hypnotic
  Drug groups > Neuropsychiatric agent > DG01567  GABA-A receptor agonist
  Drug classes > Neuropsychiatric agent > DG03202  Hypnotic
  Target-based classification of drugs > Ion channels > Ligand-gated ion channels > GABA (ionotropic) > GABR
  Drugs listed in the Japanese Pharmacopoeia > Chemicals
  Narcotics and psychotropics in Japan [br08308.html] > Psychotropics by Cabinet order Article 3 (78 substances)

Comment:
  Benzodiazepine derivative
  Therapeutic category: 1124
  ATC code: N05CD03
  Product: D01230<JP>

Cross-references:
  CAS: 1622-62-4
  PubChem: 7848293
  ChEBI: 31622
  LigandBox: D01230
  J-GLOBAL: J3.675G
